germanicol synthase
Rhea reaction RHEA:31003

Enzyme classification: EC 5.4.99.34, germanicol synthase
Equation: (S)-2,3-epoxysqualene = germanicol
Left side:
- (S)-2,3-epoxysqualene: CHEBI:15441; formula C30H50O, charge 0; SMILES CC(C)=CCC/C(C)=C/CC/C(C)=C/CC/C=C(\C)CC/C=C(\C)CC[C@@H]1OC1(C)C
Right side:
- germanicol: CHEBI:62455; formula C30H50O, charge 0; SMILES CC1(C)C=C2[C@H]3CC[C@@H]4[C@@]5(C)CC[C@H](O)C(C)(C)[C@@H]5CC[C@@]4(C)[C@]3(C)CC[C@@]2(C)CC1
Reaction SMILES (left to right): CC(C)=CCC/C(C)=C/CC/C(C)=C/CC/C=C(\C)CC/C=C(\C)CC[C@@H]1OC1(C)C>>[H][C@]12CC[C@]3([H])C4=CC(C)(C)CC[C@]4(C)CC[C@@]3(C)[C@]1(C)CC[C@@]1([H])C(C)(C)[C@@H](O)CC[C@]21C
Status: approved, chemically balanced.
Cross-references: KEGG R09710; MetaCyc RXN-9915

Enzymes curated in Swiss-Prot (2 proteins, 2 organisms):
- Arabidopsis thaliana (Mouse-ear cress): LUP1, Lupeol synthase 1 (Q9C5M3; experimental; PMID:10930257)
- Rhizophora stylosa (Bakau) (Red mangrove): M1, Germanicol synthase (A8C980; physiological direction left-to-right; experimental; PMID:17803686)

Literature: PMID:17803686
